Regulon: XND1 regulon
Species: Arabidopsis thaliana
Database: AGRIS AtRegNet
Regulator gene: AT5G64530, xylem NAC domain 1

Activated targets (1):
- VND7 (AT1G71930), vascular related NAC-domain protein 7: direct, PMID 25265867
